OptFlux repository model iCyj826: genome-scale metabolic model of an organism that the file does not name

The model has 1258 reactions, 1250 metabolites and 827 genes. Metabolites by compartment: cytosol 1104, periplasm 72, extracellular 57, thylakoid Lumen 9, carboxysome 8.
The model file names no subsystems; reactions are grouped by the subsystem or pathway that their identifiers have in BiGG, VMH, KEGG or MetaCyc, so a group may be only a fragment of its pathway.

Subsystems (reactions, genes):
- Reactions with no subsystem: 281, 177
- Transport: 117, 85
- Pyrimidine metabolism: 59, 37
- Exchange and demand reactions: 56, 0
- Porphyrin and chlorophyll metabolism: 55, 50
- Purine metabolism: 55, 52
- Fatty acid biosynthesis: 38, 20
- Arginine and proline metabolism: 21, 18
- Glycolysis / Gluconeogenesis: 20, 25
- Aminoacyl-tRNA biosynthesis: 19, 23
- Metabolism of xenobiotics by cytochrome P450: 19, 6
- Alanine, aspartate and glutamate metabolism: 17, 23
- Phenylalanine, tyrosine and tryptophan biosynthesis: 17, 17
- Carotenoid biosynthesis: 16, 6
- Folate biosynthesis: 16, 13
- Valine, leucine and isoleucine biosynthesis: 16, 10
- Pentose phosphate pathway: 16, 19
- Glycine, serine and threonine metabolism: 15, 18
- Amino sugar and nucleotide sugar metabolism: 15, 11
- Glyoxylate and dicarboxylate metabolism: 15, 22
- Cysteine and methionine metabolism: 15, 14
- Ubiquinone and other terpenoid-quinone biosynthesis: 14, 19
- Terpenoid backbone biosynthesis: 14, 9
- Nicotinate and nicotinamide metabolism: 13, 15
- Oxidative Phosphorylation: 12, 31
- Pantothenate and CoA biosynthesis: 11, 11
- Pyruvate metabolism: 11, 13
- Photosynthesis: 11, 55
- Histidine metabolism: 10, 10
- Lysine biosynthesis: 9, 9
- Riboflavin metabolism: 9, 5
- One carbon pool by folate: 8, 7
- Fatty acid elongation: 8, 2
- Glutathione metabolism: 7, 8
- Thiamine metabolism: 7, 6
- Tyrosine metabolism: 7, 6
- Flavonoid biosynthesis: 7, 2
- Galactose metabolism: 6, 6
- Streptomycin biosynthesis: 6, 7
- Carbon fixation in photosynthetic organisms: 6, 11
- Fructose and mannose metabolism: 6, 8
- Glycerophospholipid metabolism: 6, 5
- Starch and sucrose metabolism: 6, 7
- Nitrogen metabolism: 5, 7
- Vitamin B6 metabolism: 5, 4
- Chloroalkane and chloroalkene degradation: 5, 4
- Chlorocyclohexane and chlorobenzene degradation: 5, 3
- Citrate cycle (TCA cycle): 4, 5
- Glycerolipid metabolism: 4, 5
- Propanoate metabolism: 4, 5
- Valine, leucine and isoleucine degradation: 4, 2
- Drug metabolism - cytochrome P450: 4, 6
- Butanoate metabolism: 4, 3
- Biotin metabolism: 3, 3
- D-Glutamine and D-glutamate metabolism: 3, 3
- Methane metabolism: 3, 5
- Lipopolysaccharide biosynthesis: 3, 3
- Peptidoglycan biosynthesis: 3, 3
- Sulfur metabolism: 3, 4
- Phenylalanine metabolism: 3, 5
- alpha-Linolenic acid metabolism: 3, 1
- Sphingolipid metabolism: 3, 4
- Drug metabolism - other enzymes: 3, 3
- Inositol phosphate metabolism: 3, 2
- D-Alanine metabolism: 2, 2
- beta-Alanine metabolism: 2, 2
- Pentose and glucuronate interconversions: 2, 2
- Sesquiterpenoid and triterpenoid biosynthesis: 2, 1
- Transport, extracellular: 2, 3
- arsenic detoxification (mammals): 2, 2
- Fatty Acid Degradation: 2, 3
- Biosynthesis of unsaturated fatty acids: 2, 1
- Geraniol degradation: 2, 1
- Naphthalene degradation: 2, 2
- Benzoate degradation: 2, 2
- long-chain fatty acid activation: 2, 10
- Glycosphingolipid biosynthesis - ganglio series: 2, 2
- Butirosin and neomycin biosynthesis: 2, 2
- ketogluconate metabolism: 2, 1
- tetrahydropteridine recycling: 2, 1
- Ascorbate and aldarate metabolism: 2, 1
- C4 photosynthetic carbon assimilation cycle, NAD-ME type: 2, 0
- glycerol degradation I: 2, 0
- Carbon fixation pathways in prokaryotes: 1, 2
- superpathway of chorismate metabolism: 1, 1
- Glycine and Serine Metabolism: 1, 1
- hydrogen oxidation II (aerobic, NAD): 1, 5
- hydrogen oxidation III (anaerobic, NADP): 1, 5
- Lysine degradation: 1, 1
- L-lysine biosynthesis I: 1, 1
- superoxide radicals degradation: 1, 1
- (aminomethyl)phosphonate degradation: 1, 1
- pentose phosphate pathway (oxidative branch) I: 1, 1
- iron reduction and absorption: 1, 1
- beta-alanine biosynthesis II: 1, 1
- UREA CYCLE: 1, 2
- Taurine and hypotaurine metabolism: 1, 1
- Glycogen and sucrose metabolism: 1, 1
- rubber biosynthesis: 1, 1
- superpathway of ergosterol biosynthesis I: 1, 1
- arsenate detoxification IV (mycothiol): 1, 1
- NAD de novo biosynthesis IV (anaerobic): 1, 1
- vancomycin resistance I: 1, 1
- Vitamin B12 metabolism: 1, 1
- Polyprenyl Metabolism: 1, 1
- Ethylbenzene degradation: 1, 1
- Primary bile acid biosynthesis: 1, 1
- Retinol metabolism: 1, 2
- Phosphonate and phosphinate metabolism: 1, 1
- beta-pyrazole-1-ylalanine biosynthesis: 1, 1
- Toluene degradation: 1, 1
- catechol degradation to beta-ketoadipate: 1, 1
- Fluorobenzoate degradation: 1, 1
- octane oxidation: 1, 10
- superpathway of fatty acid biosynthesis II (plant): 1, 10
- fatty acid salvage: 1, 10
- Penicillin and cephalosporin biosynthesis: 1, 1
- N-Glycan biosynthesis: 1, 8
- Steroid hormone biosynthesis: 1, 3
- glycerol degradation V: 1, 2
- Tryptophan metabolism: 1, 1
- succinoglycan biosynthesis: 1, 3
- poly(ribitol phosphate) wall teichoic acid biosynthesis I (B. subtilis): 1, 2
- phenylmercury acetate degradation: 1, 1
- Cyanoamino acid metabolism: 1, 1
- Synthesis and degradation of ketone bodies: 1, 1
- lactose degradation II: 1, 1
- erythro-tetrahydrobiopterin biosynthesis I: 1, 1
- glycocholate metabolism (bacteria): 1, 1
- Caprolactam degradation: 1, 1
- Transport, Outer Membrane: 1, 0
- Inorganic Ion Transport and Metabolism: 1, 0
- Transport, periplasmatic: 1, 0
- TCA cycle IV (2-oxoglutarate decarboxylase): 1, 1

Biomass reaction Biomass Formation Dark Phase: 30 H2O + 0.01592 NAD + 0.0005083 NADH + 30.1208 ATP + 0.001715 AMP + 1.286e-05 NADP + 0.0007349 NADPH + 0.14358 L-Alanyl-tRNA + 0.0727646 Asn-tRNA(Asn) + 0.0742772 L-Aspartyl-tRNA(Asp) + 0.120776 UTP + 0.01531 UDP-glucose + 0.033728 TTP + 0.003736 Acetyl-CoA + 0.008573 CoA + 0.0504848 L-Arginyl-tRNA + 0.0765566 L-Prolyl-tRNA(Pro) + 0.001041 FAD + 0.001408 Succinyl-CoA + 0.0160947 L-Cysteinyl-tRNA(Cys) + 0.0260067 L-Methionyl-tRNA + 0.001076 10-Formyltetrahydrofolate + 0.074024 GTP + 0.001076 5-10-Methylenetetrahydrofolate + 0.0695168 Gln-tRNA(Gln) + 0.0878717 L-Glutamyl-tRNA-Glu + 0.166772 Glycyl-tRNA(Gly) + 0.118381 L-Seryl-tRNA(Ser) + 0.0942921 L-Threonyl-tRNA(Thr) + 0.0238794 L-Histidyl-tRNA(His) + 0.074024 CTP + 0.000108673 1,2-Diacyl-3-beta-D-galactosyl-sn-glycerol (n-C14) + 2.2416e-05 Digalactosyl-diacylglycerol(n-C14) + 0.000999789 1,2-Diacyl-3-beta-D-galactosyl-sn-glycerol (n-C16) + 0.000206227 Digalactosyl-diacylglycerol(n-C16) + 0.000152142 1,2-Diacyl-3-beta-D-galactosyl-sn-glycerol (n-C16:1) + 3.13824e-05 Digalactosyl-diacylglycerol(n-C16:1) + 2.17345e-05 1,2-Diacyl-3-beta-D-galactosyl-sn-glycerol (n-C18:0) + 4.4832e-06 Digalactosyl-diacylglycerol(n-C18:0) + 8.69382e-05 1,2-Diacyl-3-beta-D-galactosyl-sn-glycerol (n-C18:1) + 1.79328e-05 Digalactosyl-diacylglycerol(n-C18:1) + 0.000108673 1,2-Diacyl-3-beta-D-galactosyl-sn-glycerol (n-C18:2) + 2.2416e-05 Digalactosyl-diacylglycerol(n-C18:2) + 0.000695505 1,2-Diacyl-3-beta-D-galactosyl-sn-glycerol (n-C18:3) + 0.000143462 Digalactosyl-diacylglycerol(n-C18:3) + 2.97684e-05 Phosphatidylglycerol (dioctadec-9-12-dienoyl, n-C18:2) + 0.000190518 Phosphatidylglycerol (dioctadec-9-12-15-trienoyl, n-C18:3) + 2.97684e-05 Phosphatidylglycerol ditetradecanoyl + 0.00027387 Phosphatidylglycerol dihexadecanoyl + 4.16758e-05 Phosphatidylglycerol dihexadec-9-enoyl + 5.95369e-06 Phosphatidylglycerol dioctadecanoyl + 2.38147e-05 Phosphatidylglycerol dioctadec-11-enoyl + 0.0746985 L-Lysyl-tRNA + 0.292671 dTDP-rhamnose + 0.000580869 Chlorophyll a + 0.000308517 (3Z)-Phycocyanobilin + 0.033728 dATP + 0.020672 dGTP + 0.020672 dCTP + 0.4114 Glycogen + 0.0354079 L-Tyrosyl-tRNA(Tyr) + 0.0488713 L-Phenylalanyl-tRNA(Phe) + 0.013654 L-Tryptophanyl-tRNA(Trp) + 0.111643 L-Isoleucyl-tRNA(Ile) + 0.164565 L-Leucyl-tRNA + 0.101207 L-Valyl-tRNA(Val) + 0.000657139 beta-Carotene + 0.000310088 Zeaxanthin + 0.000232391 (3R,2'S)-Myxol 2'-(2,4-di-O-methyl-alpha-L-fucoside) + 0.08798 Cyanophycin dimer + 1.84708e-05 Sulfoquinovosyldiacylglycerol (n-C14:0) + 0.000169931 Sulfoquinovosyldiacylglycerol (n-C16:0) + 2.58591e-05 Sulfoquinovosyldiacylglycerol (n-C16:1) + 3.69415e-06 Sulfoquinovosyldiacylglycerol (n-C18:0) + 1.47766e-05 Sulfoquinovosyldiacylglycerol (n-C18:1) + 1.84708e-05 Sulfoquinovosyldiacylglycerol (n-C18:2) + 0.000118213 Sulfoquinovosyldiacylglycerol (n-C18:3) + 0.000320229 Echinenone => 30 ADP + 30 Phosphate + 0.14358 tRNA(Ala) + 0.0727646 tRNA(Asn) + 0.0742772 tRNA(Asp) + 0.0504848 tRNA(Arg) + 0.0765566 tRNA(Pro) + 0.0160947 tRNA(Cys) + 0.0260067 tRNA(Met) + 0.0695168 tRNA(Gln) + 0.0878717 tRNA-Glu + 0.166772 tRNA(Gly) + 0.118381 tRNA(Ser) + 0.0942921 tRNA(Thr) + 0.0238794 tRNA(His) + 0.0746985 tRNA(Lys) + 0.0354079 tRNA(Tyr) + 0.0488713 tRNA(Phe) + 0.013654 tRNA(Trp) + 0.111643 tRNA(Ile) + 0.164565 tRNA(Leu) + 0.101207 tRNA(Val)

Biomass reaction Biomass Formation Dark Phase: 30 H2O + 0.01592 NAD + 0.0005083 NADH + 30.1208 ATP + 0.001715 AMP + 1.286e-05 NADP + 0.0007349 NADPH + 0.273906 L-Alanyl-tRNA + 0.138812 Asn-tRNA(Asn) + 0.141698 L-Aspartyl-tRNA(Asp) + 0.120776 UTP + 0.01531 UDP-glucose + 0.033728 TTP + 0.003736 Acetyl-CoA + 0.008573 CoA + 0.0963094 L-Arginyl-tRNA + 0.146046 L-Prolyl-tRNA(Pro) + 0.001041 FAD + 0.001408 Succinyl-CoA + 0.0307037 L-Cysteinyl-tRNA(Cys) + 0.0496129 L-Methionyl-tRNA + 0.001076 10-Formyltetrahydrofolate + 0.074024 GTP + 0.001076 5-10-Methylenetetrahydrofolate + 0.132617 Gln-tRNA(Gln) + 0.167632 L-Glutamyl-tRNA-Glu + 0.318149 Glycyl-tRNA(Gly) + 0.225835 L-Seryl-tRNA(Ser) + 0.17988 L-Threonyl-tRNA(Thr) + 0.0455546 L-Histidyl-tRNA(His) + 0.074024 CTP + 0.000108673 1,2-Diacyl-3-beta-D-galactosyl-sn-glycerol (n-C14) + 2.2416e-05 Digalactosyl-diacylglycerol(n-C14) + 0.000999789 1,2-Diacyl-3-beta-D-galactosyl-sn-glycerol (n-C16) + 0.000206227 Digalactosyl-diacylglycerol(n-C16) + 0.000152142 1,2-Diacyl-3-beta-D-galactosyl-sn-glycerol (n-C16:1) + 3.13824e-05 Digalactosyl-diacylglycerol(n-C16:1) + 2.17345e-05 1,2-Diacyl-3-beta-D-galactosyl-sn-glycerol (n-C18:0) + 4.4832e-06 Digalactosyl-diacylglycerol(n-C18:0) + 8.69382e-05 1,2-Diacyl-3-beta-D-galactosyl-sn-glycerol (n-C18:1) + 1.79328e-05 Digalactosyl-diacylglycerol(n-C18:1) + 0.000108673 1,2-Diacyl-3-beta-D-galactosyl-sn-glycerol (n-C18:2) + 2.2416e-05 Digalactosyl-diacylglycerol(n-C18:2) + 0.000695505 1,2-Diacyl-3-beta-D-galactosyl-sn-glycerol (n-C18:3) + 0.000143462 Digalactosyl-diacylglycerol(n-C18:3) + 2.97684e-05 Phosphatidylglycerol (dioctadec-9-12-dienoyl, n-C18:2) + 0.000190518 Phosphatidylglycerol (dioctadec-9-12-15-trienoyl, n-C18:3) + 2.97684e-05 Phosphatidylglycerol ditetradecanoyl + 0.00027387 Phosphatidylglycerol dihexadecanoyl + 4.16758e-05 Phosphatidylglycerol dihexadec-9-enoyl + 5.95369e-06 Phosphatidylglycerol dioctadecanoyl + 2.38147e-05 Phosphatidylglycerol dioctadec-11-enoyl + 0.142502 L-Lysyl-tRNA + 0.292671 dTDP-rhamnose + 0.00119755 Chlorophyll a + 0.000911914 (3Z)-Phycocyanobilin + 0.033728 dATP + 0.020672 dGTP + 0.020672 dCTP + 0.4114 Glycogen + 0.0675473 L-Tyrosyl-tRNA(Tyr) + 0.0932313 L-Phenylalanyl-tRNA(Phe) + 0.0260477 L-Tryptophanyl-tRNA(Trp) + 0.21298 L-Isoleucyl-tRNA(Ile) + 0.31394 L-Leucyl-tRNA + 0.193071 L-Valyl-tRNA(Val) + 0.000864265 beta-Carotene + 0.000407825 Zeaxanthin + 0.000305639 (3R,2'S)-Myxol 2'-(2,4-di-O-methyl-alpha-L-fucoside) + 0.08798 Cyanophycin dimer + 1.84708e-05 Sulfoquinovosyldiacylglycerol (n-C14:0) + 0.000169931 Sulfoquinovosyldiacylglycerol (n-C16:0) + 2.58591e-05 Sulfoquinovosyldiacylglycerol (n-C16:1) + 3.69415e-06 Sulfoquinovosyldiacylglycerol (n-C18:0) + 1.47766e-05 Sulfoquinovosyldiacylglycerol (n-C18:1) + 1.84708e-05 Sulfoquinovosyldiacylglycerol (n-C18:2) + 0.000118213 Sulfoquinovosyldiacylglycerol (n-C18:3) + 0.000421163 Echinenone => 30 ADP + 30 Phosphate + 0.273906 tRNA(Ala) + 0.138812 tRNA(Asn) + 0.141698 tRNA(Asp) + 0.0963094 tRNA(Arg) + 0.146046 tRNA(Pro) + 0.0307037 tRNA(Cys) + 0.0496129 tRNA(Met) + 0.132617 tRNA(Gln) + 0.167632 tRNA-Glu + 0.318149 tRNA(Gly) + 0.225835 tRNA(Ser) + 0.17988 tRNA(Thr) + 0.0455546 tRNA(His) + 0.142502 tRNA(Lys) + 0.0675473 tRNA(Tyr) + 0.0932313 tRNA(Phe) + 0.0260477 tRNA(Trp) + 0.21298 tRNA(Ile) + 0.31394 tRNA(Leu) + 0.193071 tRNA(Val)